Organism: Homo sapiens
Source: CORUM
Cell line: HeLa S3 cells
Purification: affinity chromatography technology; mass spectrometry studies of complexes
Reference: PMID 16387653

Subunits (13):
- SAP130 (Sin3A associated protein 130): Histone deacetylase complex subunit SAP130
- ARID4B (AT-rich interaction domain 4B): AT-rich interactive domain-containing protein 4B
- SUDS3 (SIN3A corepressor complex component SDS3): Sin3 histone deacetylase corepressor complex component SDS3
- HDAC1 (histone deacetylase 1): Histone deacetylase 1
- SAP30 (Sin3A associated protein 30): Histone deacetylase complex subunit SAP30
- HDAC2 (histone deacetylase 2): Histone deacetylase 2
- BRMS1 (BRMS1 transcriptional repressor and anoikis regulator): Breast cancer metastasis-suppressor 1
- RBBP7 (RB binding protein 7, chromatin remodeling factor): Histone-binding protein RBBP7
- RBBP4 (RB binding protein 4, chromatin remodeling factor): Histone-binding protein RBBP4
- SIN3A (SIN3 transcription regulator family member A): Paired amphipathic helix protein Sin3a
- ING2 (inhibitor of growth family member 2): Inhibitor of growth protein 2
- ARID4A (AT-rich interaction domain 4A): AT-rich interactive domain-containing protein 4A
- BRMS1L (BRMS1 like transcriptional repressor): Breast cancer metastasis-suppressor 1-like protein

Complex: ING2 complex
ING2 is in an HDAC complex similar to ING1.ING subunits are probably crucial for acetylation of chromatin substrates.
Functions: mitotic cell cycle; angiogenesis; nucleus; DNA topological change; protein acetylation; protein deacetylation; apoptotic process; chromosome organization; regulation of cell cycle
